GHR: pathway-derived functional interactions
Reactome functional interaction network. Organism: Homo sapiens.

- GHR acts on [activation, catalysis] IRS1.
- GHR acts on [activation, predicted] PIK3R1.
- GHR acts on [activation, same complex, shared input] STAT5A.
- GHR acts on [activation] PIK3CA.
- GHR acts on [catalysis] IRS2, MAPK1, MAPK3.
- GHR inhibits (-) and is acted on by [activation, inhibition, same complex, shared input] JAK2.
- GHR is acted on by [activation, predicted] PTPN11.
- GHR is acted on by [activation, same complex, shared input] GH1, GH2.
- GHR is acted on by [activation, shared input] CSH1, PRL, PRLR.
- GHR is acted on by [activation] SH2B1, TFF1, TFF2, TFF3.
- GHR is acted on by [catalysis] ADAM17.
- GHR is functionally linked, without direction, to [same complex, shared input] CISH, LYN, PTPN1, PTPN6, SOCS1, SOCS2, SOCS3, STAT1, STAT3, STAT5B.